# Endoplasmic Reticulum Membrane Complex
Organism: Saccharomyces cerevisiae S288C
Complex Portal accession: CPX-307

Required for transfer of phosphatidylserine (PS) from the endoplasmic reticulum to mitochondria. Complex is tethered to the ER and mitochondria through Tom5 (P80967).

Gene Ontology: ER membrane protein complex (GO:0072546); phospholipid transport (GO:0015914); phospholipid metabolic process (GO:0006644)

Components:
EMC1 (ER membrane protein complex subunit 1, UniProt P25574)
EMC3 (ER membrane protein complex subunit 3, UniProt P36039)
EMC5 (ER membrane protein complex subunit 5, UniProt P40540)
EMC2 (ER membrane protein complex subunit 2, UniProt P47133)
EMC4 (ER membrane protein complex subunit 4, UniProt P53073)
EMC6 (ER membrane protein complex subunit 6, UniProt Q12431)

Evidence: biological system reconstruction evidence based on inference from background scientific knowledge used in manual assertion (ECO:0005547)
References: PMID 19325107, PMID 25313861